MNXR165668: medium-chain acyl-CoA dehydrogenase

Reaction: oxidized [electron-transfer flavoprotein] (MNXM1090203) + a medium-chain 2,3-saturated fatty acyl-CoA (MNXM147016) = reduced [electron-transfer flavoprotein] (MNXM1090204) + a medium-chain (2E)-enoyl-CoA (MNXM97698)
Not balanced or not checked.
Compounds:
- oxidized [electron-transfer flavoprotein] (MNXM1090203; rheaG:10685)
- a medium-chain 2,3-saturated fatty acyl-CoA (MNXM147016; chebi:83723), C24H35N7O17P3S*, charge -4, SMILES [*]CCC(=O)SCCNC(=O)CCNC(=O)[C@H](O)C(C)(C)COP(=O)([O-])OP(=O)([O-])OC[C@H]1O[C@@H](N2C=NC3=C2N=CN=C3N)[C@H](O)[C@@H]1OP(=O)([O-])[O-]
- reduced [electron-transfer flavoprotein] (MNXM1090204; rheaG:10686)
- a medium-chain (2E)-enoyl-CoA (MNXM97698; chebi:83726), C24H33N7O17P3S*, charge -4, SMILES [*]/C=C/C(=O)SCCNC(=O)CCNC(=O)[C@H](O)C(C)(C)COP(=O)([O-])OP(=O)([O-])OC[C@H]1O[C@@H](N2C=NC3=C2N=CN=C3N)[C@H](O)[C@@H]1OP(=O)([O-])[O-]
EC numbers: 1.3.8.7 (medium-chain acyl-CoA dehydrogenase)

The same reaction in each source database:
- Rhea 14477: a medium-chain 2,3-saturated fatty acyl-CoA + oxidized [electron-transfer flavoprotein] + H(+) = a medium-chain (2E)-enoyl-CoA + reduced [electron-transfer flavoprotein]
